L-homocysteine + ATP + H(+) = L-homocysteinyl-AMP + diphosphate
Rhea reaction RHEA:83879

Participants:
- L-homocysteine [L-homocysteine zwitterion]: CHEBI:58199; formula C4H9NO2S, charge 0; SMILES [NH3+][C@@H](CCS)C(=O)[O-]
- ATP [ATP(4−)]: CHEBI:30616; formula C10H12N5O13P3, charge -4; SMILES Nc1ncnc2c1ncn2[C@@H]1O[C@H](COP(=O)([O-])OP(=O)([O-])OP(=O)([O-])[O-])[C@@H](O)[C@H]1O
- H(+) [hydron]: CHEBI:15378; formula H, charge 1; SMILES [H+]
- L-homocysteinyl-AMP [L-homocysteinyl-AMP zwitterion]: CHEBI:233461; formula C14H21N6O8PS, charge 0; SMILES Nc1ncnc2c1ncn2[C@@H]1O[C@H](COP(=O)([O-])OC(=O)[C@@H]([NH3+])CCS)[C@@H](O)[C@H]1O
- diphosphate [diphosphate(3−)]: CHEBI:33019; formula HO7P2, charge -3; SMILES O=P([O-])([O-])OP(=O)([O-])O
Reaction SMILES (left to right): [NH3+][C@@H](CCS)C(=O)[O-].NC1=NC=NC2=C1N=CN2[C@@H]1O[C@H](COP(=O)([O-])OP(=O)([O-])OP(=O)([O-])[O-])[C@@H](O)[C@H]1O.[H+]>>NC1=NC=NC2=C1N=CN2[C@@H]1O[C@H](COP(=O)([O-])OC(=O)[C@@H]([NH3+])CCS)[C@@H](O)[C@H]1O.O=P([O-])([O-])OP(=O)([O-])O
Status: approved, chemically balanced.
Cross-references: EcoCyc RXN-23922; MetaCyc RXN-23922
Comment: RHEA:83879 part of RHEA:83875

Enzymes curated in Swiss-Prot (6 proteins, 6 organisms):
- Escherichia coli (strain K12): metG, Methionine--tRNA ligase (P00959; physiological direction left-to-right; experimental; PMID:2191291, PMID:7024910)
- Bos taurus (Bovine): MARS1, Methionine--tRNA ligase, cytoplasmic (Q2T9L8; physiological direction left-to-right; by similarity)
- Cricetulus griseus (Chinese hamster) (Cricetulus barabensis griseus): Mars1, Methionine--tRNA ligase, cytoplasmic (A0A9J7F5X6; physiological direction left-to-right; curator inference; PMID:8425610)
- Homo sapiens (Human): MARS1, Methionine--tRNA ligase, cytoplasmic (P56192; physiological direction left-to-right; by similarity)
- Mus musculus (Mouse): Mars1, Methionine--tRNA ligase, cytoplasmic (Q68FL6; physiological direction left-to-right; by similarity)
- Xenopus laevis (African clawed frog): mars1, Methionine--tRNA ligase, cytoplasmic (Q6PF21; physiological direction left-to-right; by similarity)

Literature: PMID:7024910
